Pathway: L-leucine biosynthesis
Organism: Anoxybacillus flavithermus (strain DSM 21510 / WK1)

Class: Amino-acid biosynthesis

Sub-pathway: L-leucine from 3-methyl-2-oxobutanoate
Step 1 of 4: 2-isopropylmalate synthase, gene leuA (Aflv_0594), UniProt B7GH19, EC 2.3.3.13
  3-methyl-2-oxobutanoate + acetyl-CoA + H2O = (2S)-2-isopropylmalate + CoA + H(+) [RHEA:21524]
  Cofactors: Mn(2+)
  Location: Cytoplasm
  Function: Catalyzes the condensation of the acetyl group of acetyl-CoA with 3-methyl-2-oxobutanoate (2-ketoisovalerate) to form 3-carboxy-3-hydroxy-4-methylpentanoate (2-isopropylmalate).
  Evidence for the pathway: by sequence model
Step 2 of 4: 3-isopropylmalate dehydratase large subunit, gene leuC (Aflv_0596), UniProt B7GH21, EC 4.2.1.33
  (2R,3S)-3-isopropylmalate = (2S)-2-isopropylmalate [RHEA:32287]
  Cofactors: [4Fe-4S] cluster
  Function: Catalyzes the isomerization between 2-isopropylmalate and 3-isopropylmalate, via the formation of 2-isopropylmaleate.
  Evidence for the pathway: by sequence model
Step 2 of 4: 3-isopropylmalate dehydratase small subunit, gene leuD (Aflv_0597), UniProt B7GH22, EC 4.2.1.33
  (2R,3S)-3-isopropylmalate = (2S)-2-isopropylmalate [RHEA:32287]
  Function: Catalyzes the isomerization between 2-isopropylmalate and 3-isopropylmalate, via the formation of 2-isopropylmaleate.
  Evidence for the pathway: by sequence model
